MNXR149355: polyneuridine aldehyde hydrolase (decarboxylating)

Reaction: Polyneuridine aldehyde + H2O = CO2 + methanol + 16-epivellosimine
Mass and charge balanced.
Compounds:
- Polyneuridine aldehyde (MNXM1371565; keggC:C11632), C21H22N2O3, charge 0, SMILES C/C=C1/CN2C3CC4=C(NC5=CC=CC=C54)[C@@H]2C[C@@H]1C3(C=O)C(=O)OC
- H2O (WATER; mnx:WATER), H2O, charge 0, SMILES [H]O[H]
- CO2 (MNXM13; chebi:16526), CO2, charge 0, SMILES O=C=O
- methanol (MNXM729799; chebi:17790), CH4O, charge 0, SMILES [H]OC([H])([H])[H]
- 16-epivellosimine (MNXM732387; chebi:16425), C19H20N2O, charge 0, SMILES C/C=C1/CN2C3CC4=C(NC5=CC=CC=C54)[C@@H]2C[C@@H]1[C@@H]3C=O
EC numbers: 3.1.1.78 (polyneuridine-aldehyde esterase)

The same reaction in each source database:
- KEGG R05825 (polyneuridine aldehyde hydrolase (decarboxylating)): Polyneuridine aldehyde + H2O <=> 16-Epivellosimine + CO2 + Methanol
